Possible Homo sapiens genes, matched automatically to the figure's text: EGF, IFNR, STAT1, BRAF, EGFR

Caption: Mechanisms for restoring HLA class I expression. IFN binding to IFNR triggers Jak/STAT transduction pathway. STAT1/STAT2/IRF complex translocates to the nucleus where it binds to ISRE motifs located in HLA promoter region, inducing HLA gene transcription. EGFR and MAPK down-stream pathways suppress HLA class I surface expression. EGFR inhibitors, such as nimotuzumab, cetuximab and erlotinib, BRAF inhibitors, vemurafenib and dabrafenib, and MEK inhibitor trametinib can increase expression of both HLA class I antigens and APM components. DNMT inhibitors (azacytidine and guadecitabine) and HDAC inhibitors (vorinostat, belinostat, panobinostat, OKI-179, romidepsin and tubastatin A) avoid hypermethylation of HLA promoter region and histones hypoacetylation that cause HLA genes silencing. Abbreviations: HLA, human leukocyte antigen; IFNs, interferons; IFNR, interferon receptor; IRF, IFN regulatory factor; ISRE, IFN-sensitive response element; EGF, epidermal growth factor; EGFR, epidermal growth factor receptor; DNMT, DNA methyltransferase; HDAC, histone deacetylase; APM, antigen-processing machinery.
Paper: Role of Human Leukocyte Antigen System as A Predictive Biomarker for Checkpoint-Based Immunotherapy in Cancer Patients. Francesco Sabbatino, et al. Int J Mol Sci. 2020 Oct;21(19):7295. PMC7582904, F2
Pathway figure: Mechanisms for restoring HLA class I expression
